Curated chemical-gene interactions, Comparative Toxicogenomics Database
Organism: Equus caballus

The compound results in decreased activity of protein:
- BCHE (PMID 20035729)

Compound: Phosphorous Acids (MeSH D010757)
